8 reactions in ModelSEED biochemistry, ordered through shared intermediates.

1. rxn23766 | RXN-2054.c | (-)-Maackiain <=> (+)-Maackiain | dG'0 0.0 +/- 0.0 kcal/mol (eQuilibrator)
2. rxn23960 | RXN-4561.c | NADPH + O2 + H+ + (+)-Maackiain => H2O + NADP + (+)-6a-Hydroxymaackiain
3. rxn23885 | RXN-4002.c | S-Adenosyl-L-methionine + (+)-6a-Hydroxymaackiain <=> S-Adenosyl-homocysteine + H+ + Pisatin | EC 2.1.1.270
4. rxn40724 | unnamed reaction | NADPH + O2 + H+ + 7,2,2'-trihydroxy-4',5'-methylenedioxyisoflav-3-ene => H2O + NADP + (3R,4R)-7,2,4,2'-tetrahydroxy-4',5'-methylenedioxyisoflav-3-ene
5. rxn42411 | unnamed reaction | (3R,4R)-7,2,4,2'-tetrahydroxy-4',5'-methylenedioxyisoflav-3-ene => H2O + (+)-6a-Hydroxymaackiain
6. rxn44311 | soflavene synthase | (3R)-3-(6-hydroxy-2H-1,3-benzodioxol-5-yl)-3,4-dihydro-2H-1-benzopyran-4,7-diol <=> H2O + 7,2'-dihydroxy-4',5'-methylenedioxyisoflav-3-ene | dG'0 2.4 +/- 0.7 kcal/mol (eQuilibrator)
7. rxn46916 | unnamed reaction | 7,2,2'-trihydroxy-4',5'-methylenedioxyisoflav-3-ene => H2O + 7,2'-dihydroxy-4',5'-methylenedioxyisoflav-3-ene | dG'0 3.5 +/- 0.7 kcal/mol (eQuilibrator)
8. rxn47277 | maackiain 6a-hydroxylase | O2 + (+)-Maackiain + Reduced flavin <=> H2O + H+ + Flavin + (+)-6a-Hydroxymaackiain

Name of this MetaCyc pathway: (+)-pisatin biosynthesis
Classes: Isoflavonoid Phytoalexin Biosynthesis; Isoflavonoid Biosynthesis; Phytoalexin Biosynthesis; Flavonoid Biosynthesis; Phenylpropanoid Derivative Biosynthesis; Secondary Metabolite Biosynthesis